Organism: Bacillus amyloliquefaciens FZB42
Source: RegPrecise 3
Regulator type: RNA regulatory element
Size: 1 genes in 1 operons
Method: comparative genomics reconstruction; positions are relative to the first gene's start codon

Regulated operons:
Operon ydaO
  Element: AATCTATATCGCTTA... at -299 (score 102.7)
  ydaO (RBAM_004540): Putative metabolite transporter, COG0531

Regulon: ydaO-yuaA regulon
Biological process: Cell wall metabolism; Osmotic stress response
Regulator family: RF00379
Regulog: ydaO-yuaA - Bacillales
